coelenterazine disulfonate dioxetanone (cpd35752) in ModelSEED biochemistry

formula C26H19N3O11S2, charge -2, mass 612.562; SMILES O=C1OOC1(Cc1ccc(OS(=O)(=O)[O-])cc1)Nc1ncc(-c2ccc(OS(=O)(=O)[O-])cc2)nc1Cc1ccccc1; InChIKey BBRFYHLBEBOIAI-UHFFFAOYSA-L

MetaCyc CPD-20238

Formed in:
- H2O + O2 + adenylylcoelenterazine disulfonate => AMP + H+ + coelenterazine disulfonate dioxetanone (rxn44729)
Consumed in:
- coelenterazine disulfonate dioxetanone => CO2 + Oxidized Watasenia luciferin (rxn42388)